Secondary metabolite biosynthesis in Petromyces alliaceus (Aspergillus alliaceus)

Class: Secondary metabolite biosynthesis

Member: Nonribosomal peptide synthetase aspA, gene aspA, UniProt A0A8H6A888, EC 6.3.2.-
  Cofactors: pantetheine 4'-phosphate
  Function: Bimodular anthranilate-activating NRPS, part of the gene cluster that mediates the biosynthesis of asperlicins, a family of selective antagonists of the cholecystokinin receptor CCK(A) (PubMed:23030663). Only the bimodular NRPS aspA and the FAD-enzyme aspB suffice to take two anthranilates and one tryptophan building block and assemble the constrained heptacyclic peptidyl alkaloid scaffold of asperlicin, aspA generating a tetracyclic scaffold and aspB converting it via intramolecular capture of an oxygenated intermediate to the heptacyclic framework (PubMed:23030663). Given only one predicted Ant-activating module (module 1) and one Trp activating module (module 2) in the bimodular aspA, module 1 must act iteratively to select, activate, and sequentially load two anthranilyl units onto the T1 domain. This could happen via an anthranilyl-anthranilyl-dipeptidyl thioester on T1 before transfer to the amino group of Trp tethered on T2, or could involve an anthranilyl thioester on T1 to condense with an anthranilyl-Trp-thioester that has built up on T2 (PubMed:23030663). The first condensation domain may be required for the formation of the iterative buildup of the tethered tripeptidyl thioester while the terminal C domain is likely required for the cyclization/release steps (PubMed:23030663).
  Evidence for the pathway: experimental (PMID:23030663)
Member: Asperlicin C monooxygenase aspB, gene aspB, UniProt P0DOW1, EC 1.14.13.216
  asperlicin C + NADPH + O2 + H(+) = asperlicin E + NADP(+) + H2O [RHEA:49056] PMID:23030663
  asperlicin C + NADH + O2 + H(+) = asperlicin E + NAD(+) + H2O [RHEA:49052] PMID:23030663
  Cofactors: FAD
  Evidence for the pathway: experimental (PMID:23030663)
Member: Nonribosomal peptide synthetase aspC, gene aspC, UniProt A0A8H6A735, EC 6.3.2.-
  Cofactors: pantetheine 4'-phosphate
  Function: Valine-activating monomodular NRPS, part of the gene cluster that mediates the biosynthesis of asperlicins, a family of selective antagonists of the cholecystokinin receptor CCK(A) (PubMed:23030663). Only the bimodular NRPS aspA and the FAD-enzyme aspB suffice to take two anthranilates and one tryptophan building block and assemble the constrained heptacyclic peptidyl alkaloid scaffold of asperlicin, aspA generating a tetracyclic scaffold and aspB converting it via intramolecular capture of an oxygenated intermediate to the heptacyclic framework (PubMed:23030663). To generate asperlicin, aspC presumably provides a tethered valyl thioester to compete with the intramolecular capture of the hydroxyiminium ion that would yield asperlicin E. Instead, the NH(2) of the valyl moiety tethered to aspC could capture the oxidized intermediate, thus annulating the indole moiety to yield asperlicin, a distinct scaffold where the seven rings systems are in separate tetracyclic and tricyclic substructures (PubMed:23030663).
  Evidence for the pathway: experimental (PMID:23030663)
